MNXR205443: reaction in the MetaNetX namespace

Reaction: (S)-carnitine + (10Z,13Z,16Z)-docosatrienoyl-CoA = 10Z,13Z,16Z-Docosatrienoylcarnitine + CoA
Mass and charge balanced.
Compounds:
- (S)-carnitine (MNXM1105736; chebi:11060), C7H15NO3, charge 0, SMILES C[N+](C)(C)C[C@@H](O)CC(=O)[O-]
- (10Z,13Z,16Z)-docosatrienoyl-CoA (MNXM149266; chebi:74423), C43H68N7O17P3S, charge -4, SMILES CCCCC/C=C\C/C=C\C/C=C\CCCCCCCCC(=O)SCCNC(=O)CCNC(=O)[C@H](O)C(C)(C)COP(=O)([O-])OP(=O)([O-])OC[C@H]1O[C@@H](N2C=NC3=C2N=CN=C3N)[C@H](O)[C@@H]1OP(=O)([O-])[O-]
- 10Z,13Z,16Z-Docosatrienoylcarnitine (MNXM1560474; vmhM:M00263), C29H51NO4, charge 0, SMILES CCCCCC=CCC=CCC=CCCCCCCCCC(=O)OC(CC(=O)[O-])C[N+](C)(C)C
- CoA (MNXM727276; chebi:57287), C21H32N7O16P3S, charge -4, SMILES CC(C)(COP(=O)([O-])OP(=O)([O-])OC[C@H]1O[C@@H](N2C=NC3=C2N=CN=C3N)[C@H](O)[C@@H]1OP(=O)([O-])[O-])[C@@H](O)C(=O)NCCC(=O)NCCS

The same reaction in each source database:
- VMH HMR_2774: L-Carnitine + cis,cis,cis-10,13,16-docosatrienoyl-CoA => Coenzyme A + 10Z,13Z,16Z-Docosatrienoylcarnitine
- VMH HMR_2776: L-Carnitine + cis,cis,cis-10,13,16-docosatrienoyl-CoA => Coenzyme A + 10Z,13Z,16Z-Docosatrienoylcarnitine
- VMH HMR_2905: L-Carnitine + cis,cis,cis-10,13,16-docosatrienoyl-CoA => Coenzyme A + 10Z,13Z,16Z-Docosatrienoylcarnitine
